perfluoro-n-heptanoic acid
Homo sapiens, Comparative Toxicogenomics Database, MeSH C101815

Perfluoro-n-heptanoic acid results in increased expression of mRNA:
- ABCB4, ACSL1, ANGPTL4, APOA2, APOA5, CYP2B6, CYP3A4, CYP4A11, FABP1, HADHA, HMGCS2, HSD17B4, MBL2, PDK4, PLIN2, POR, SCD, SLC25A34, TXNIP (PMID 23567314)
- ABCA1, ACOT2, BDH2, CYP7A1, EHHADH, FASN, HMGCS1, MTTP, NR1I2, NR1I3, PCK2, PPARA, PPARG, SOD1, SREBF1, SULT2A1 (PMID 35337807)

Perfluoro-n-heptanoic acid affects the expression of protein:
- CDH5, ITGA1 (PMID 33677611)

Perfluoro-n-heptanoic acid results in decreased activity of protein:
- CYP2C19, CYP2D6 (PMID 35121066)

Perfluoro-n-heptanoic acid results in increased activity of protein:
- NR1I2 (PMID 28115241)
- PPARA (PMID 22107727)

Perfluoro-n-heptanoic acid affects the expression of mRNA:
- CPT1A (PMID 23567314)

Interactions in context:
- perfluoro-n-heptanoic acid binds to and results in decreased activity of PTPN11 protein (PMID 27572461)
- perfluoro-n-heptanoic acid inhibits the reaction [SLC22A11 protein results in increased import of estrone sulfate] (PMID 20639259)
- SLC22A11 protein results in increased transport of perfluoro-n-heptanoic acid (PMID 36436016)
- [Chlorine co-treated with perfluoro-n-heptanoic acid] inhibits the reaction [SLC22A12 protein results in increased import of Uric Acid] (PMID 20639259)
- SLC22A6 protein results in increased uptake of perfluoro-n-heptanoic acid (PMID 39343156)
- SLC22A8 protein results in increased uptake of perfluoro-n-heptanoic acid (PMID 39343156)
- perfluoro-n-heptanoic acid affects the reaction [Thyroxine binds to TTR protein] (PMID 27528273)

Effects on cell and tissue processes:
- perfluoro-n-heptanoic acid affects embryonic placenta morphogenesis, in Placenta, Blood Vessels, Trophoblasts (PMID 33677611)
- [perfluoro-n-heptanoic acid affects glucose homeostasis] which affects the abundance of Blood Glucose, in Plasma (PMID 33984575)
- perfluoro-n-heptanoic acid results in increased positive regulation of cell population proliferation, in Liver, Hepatocytes (PMID 35337807)
- perfluoro-n-heptanoic acid results in increased positive regulation of reactive oxygen species biosynthetic process, in Hep G2 Cells (PMID 36075290)
